Organisms with evidence: Clostridium cylindrosporum, Neomoorella thermoacetica, Homo sapiens, Methylorubrum extorquens AM1, Arabidopsis thaliana, Spinacia oleracea, Escherichia coli str. K-12 substr. MG1655, Bacillus methanolicus, Mycoplasmoides pneumoniae M129, Lathyrus oleraceus, Gallus gallus, Peptoclostridium acidaminophilum, Gottschalkia purinilytica, Salmonella enterica subsp. enterica serovar Typhimurium str. LT2, Acetoanaerobium sticklandii, Thermotoga maritima, Clostridium acetobutylicum ATCC 824, Chlamydomonas reinhardtii, Clostridium kluyveri, Methanosarcina thermophila, Saccharomyces cerevisiae, Cupriavidus necator, Sulfurisphaera tokodaii str. 7, Methanothermobacter thermautotrophicus str. Delta H, Trichomonas vaginalis, Clostridium acetobutylicum, Hydrogenobacter thermophilus, Pyrococcus furiosus, Methanococcus maripaludis
Source: MetaCyc
The source copy stores no step order; order and directions below are inferred from shared metabolites.

Steps:
1. a tetrahydrofolate + ATP + formate => an N10-formyltetrahydrofolate + ADP + phosphate (EC 6.3.4.3)
   enzyme: formate--tetrahydrofolate ligase [Clostridium cylindrosporum], encoded by fhs (Q07064); activated by K+ (allosteric), ammonium (allosteric); inhibited by phosphate
   enzyme: formyltetrahydrofolate synthetase [Moorella thermoacetica], encoded by ftfL (P21164)
   enzyme: formyltetrahydrofolate synthetase [Homo sapiens], encoded by MTHFD1 (P11586)
   enzyme: formate-tetrahydrofolate ligase [Methylobacterium extorquens], encoded by ftfL (MexAM1_META1p0329)
   enzyme: formyltetrahydrofolate synthetase [Arabidopsis thaliana], encoded by THFS
   enzyme: formyltetrahydrofolate synthetase [Spinacia oleracea], encoded by SFS1
   follows step 4
2. an N10-formyltetrahydrofolate + H+ <=> a 5,10-methenyltetrahydrofolate + H2O (EC 3.5.4.9)
   enzyme: methenyltetrahydrofolate cyclohydrolase [Escherichia coli], encoded by folD (b0529); inhibited by 10-formyl-tetrahydrofolate mono-L-glutamate (competitive); located in cytosol
   enzyme: methenyltetrahydrofolate cyclohydrolase [Moorella thermoacetica], encoded by folD (Moth_1516)
   enzyme: methenyltetrahydrofolate cyclohydrolase [Homo sapiens], encoded by MTHFD2 (P13995); located in mitochondrion
   enzyme: methenyl tetrahydrofolate cyclohydrolase [Methylobacterium extorquens], encoded by fchA (MexAM1_META1p1729)
   enzyme: 5,10-methenyl-tetrahydropteroyl-[γ-Glu] 5-hydrolase (decyclizing), gene not recorded (protein CYC subunits); inhibited by 7,8-dihydrofolate monoglutamate (competitive)
   enzyme: methenyl tetrahydrofolate cyclohydrolase, gene not recorded (protein FolD)
   enzyme: methenyltetrahydrofolate cyclohydrolase [Bacillus methanolicus], encoded by folD (I3EAB7)
   enzyme: methenyltetrahydrofolate cyclohydrolase [Homo sapiens], encoded by MTHFD1 (P11586)
   enzyme: methenyltetrahydrofolate cyclohydrolase [Mycoplasma pneumoniae], encoded by folD (MPN_017)
   enzyme: 5,10-methenyltetrahydrofolate 5-hydrolase (decyclizing), gene not recorded (protein CYC subunits)
   enzyme: methenyltetrahydrofolate cyclohydrolase, encoded by folD
   enzyme: methenyltetrahydrofolate cyclohydrolase [Pisum sativum], encoded by AF030516; located in cytosol
3. a 5,10-methenyltetrahydrofolate + NADPH <=> a 5,10-methylenetetrahydrofolate + NADP+ (EC 1.5.1.5)
   enzyme: NADP-dependent methylenetetrahydrofolate dehydrogenase, gene not recorded (protein FolD)
   enzyme: methylenetetrahydrofolate dehydrogenase [Homo sapiens], encoded by MTHFD1 (P11586)
   enzyme: NADP+-dependent methylenetetrahydrofolate dehydrogenase [Moorella thermoacetica], encoded by folD (Moth_1516); inhibited by NAD+ (competitive)
   enzyme: methylenetetrahydrofolate dehydrogenase [Bacillus methanolicus], encoded by folD (I3EAB7)
   enzyme: methylenetetrahydrofolate dehydrogenase [Escherichia coli], encoded by folD (b0529); inhibited by 10-formyl-tetrahydrofolate mono-L-glutamate, ATP (competitive), tris, GTP, IMP, 2-mercaptoethanol; located in cytosol
   enzyme: methylenetetrahydrofolate dehydrogenase, gene not recorded (protein methylenetetrahydrofolate dehydrogenase subunit); inhibited by ATP
   enzyme: methylenetetrahydrofolate dehydrogenase [Mycoplasma pneumoniae], encoded by folD (MPN_017)
   enzyme: NADP-dependent methylene tetrahydrofolate dehydrogenase [Methylobacterium extorquens], encoded by mtdA (MexAM1_META1p1728)
   enzyme: 5,10-methylenetetrahydrofolate:NADP+ oxidoreductase, gene not recorded (protein CYC subunits)
   enzyme: methylenetetrahydrofolate dehydrogenase, encoded by folD
   enzyme: methylenetetrahydrofolate dehydrogenase [Pisum sativum], encoded by AF030516; located in cytosol
4. a 5,10-methylenetetrahydrofolate + ammonium + CO2 + NADH <=> glycine + a tetrahydrofolate + NAD+ (EC 1.4.1.27)
   enzyme: glycine decarboxylase [Arabidopsis thaliana], encoded by AT2G35370 (At2g35370), AT2G35120 (At2g35120)
   enzyme: glycine cleavage complex [Gallus gallus], encoded by GLDC (P15505) + AMT (P28337) + DLD (Q5ZM32)
   enzyme: glycine cleavage complex [Homo sapiens], encoded by GCSH (P23434) + AMT (P48728) + GLDC (P23378) + DLD (P09622)
   enzyme: gcv system [Escherichia coli], encoded by lpd (b0116) + gcvP (b2903) + gcvT (b2905); located in inner membrane (sensu Gram-negative Bacteria), cytosol
   enzyme: gcv system [Escherichia coli], encoded by gcvH
   enzyme: gcv system [Gallus gallus], encoded by GCSH
5. glycine + phosphate + a reduced thioredoxin + H+ => acetyl phosphate + ammonium + an oxidized thioredoxin + H2O (EC 1.21.4.2)
   enzyme: glycine reductase [Peptoclostridium acidaminophilum], encoded by grdC (P54935) + grdD (Q47878) + grdB (Q9R4G8) + grdA1 (P50972), grdE
   enzyme: glycine reductase [Clostridium purinilyticum], encoded by grdA (P26970) + grdB (P55793); activated by Se0 (allosteric)
   enzyme: glycine reductase [Clostridium purinilyticum], encoded by grdD, grdC, grdE
6. ADP + acetyl phosphate <=> ATP + acetate (EC 2.7.2.15, 2.7.2.1)
   enzyme: acetate kinase [Salmonella enterica], encoded by eutP (STM2469), eutQ (STM2468)
   enzyme: acetate kinase, gene not recorded
   enzyme: acetate kinase [[Clostridium] sticklandii], encoded by ackA (E3PRH0)
   enzyme: acetate kinase [Escherichia coli], encoded by purT (b1849); located in cytosol
   enzyme: acetate kinase [Thermotoga maritima], encoded by ackA (TM_0274); cofactors: Mn2+; located in cytosol
   enzyme: acetate kinase [Clostridium acetobutylicum], encoded by ackA (CA_C1743); cofactors: Mn2+; inhibited by p-hydroxymercuribenzoate, Hg2+
   enzyme: acetate kinase, gene not recorded (protein Ack); cofactors: Mg2+; inhibited by phenylglyoxal, diethylpyrocarbonate
   enzyme: acetate kinase, gene not recorded; activated by Mg2+ (allosteric)
   enzyme: acetate kinase [Escherichia coli], encoded by ackA (b2296); cofactors: Mg2+; inhibited by p-chloromercuribenzoate; located in cytosol
   enzyme: acetate kinase [Chlamydomonas reinhardtii], encoded by ACK1 (A8J000); located in chloroplast
   enzyme: acetate kinase [Clostridium kluyveri], encoded by ackA (CKL_1391)
   enzyme: acetate kinase [Mycoplasma pneumoniae], encoded by ackA (MPN_533); located in cytosol
   enzyme: acetate kinase [Methanosarcina thermophila], encoded by ack
7. coenzyme A + acetate + ATP <=> acetyl-CoA + diphosphate + AMP (EC 6.2.1.1)
   enzyme: acetyl-coA synthetase [Homo sapiens], encoded by ACAS2 (Q9NR19); inhibited by propanoate (competitive), acetoacetate (competitive); located in cytosol
   enzyme: acetyl CoA synthetase [Saccharomyces cerevisiae], encoded by ACS1 (YAL054C), ACS2 (YLR153C)
   enzyme: acetate:CoA ligase (AMP-forming) [Cupriavidus necator], encoded by acsA (H16_A2525); activated by 3-hydroxypropanoate (allosteric)
   enzyme: acetyl-CoA synthetase (AMP-forming) [Escherichia coli], encoded by acs (b4069); cofactors: Mg2+; located in cytosol
8. acetyl-CoA + CO2 + 2 reduced ferredoxin [iron-sulfur] cluster + H+ <=> pyruvate + coenzyme A + 2 oxidized ferredoxin [iron-sulfur] cluster (EC 1.2.7.1)
   enzyme: pyruvate:ferredoxin oxidoreductase [Sulfolobus tokodaii], encoded by ST2300 (P72578); cofactors: a [4Fe-4S] iron-sulfur cluster, thiamine diphosphate, Mg2+
   enzyme: pyruvate synthase [Methanothermobacter thermautotrophicus], encoded by porA (MTH_1739) + porB (MTH_1738) + porC (MTH_1740) + porD (MTH_1740.1); cofactors: a [4Fe-4S] iron-sulfur cluster
   enzyme: pyruvate:ferredoxin oxidoreductase, gene not recorded; cofactors: thiamine diphosphate
   enzyme: pyruvate synthase, gene not recorded
   enzyme: pyruvate:ferredoxin oxidoreductase, gene not recorded (protein α subunit + β subunit); cofactors: a [4Fe-4S] iron-sulfur cluster, thiamine diphosphate; inhibited by coenzyme A (competitive)
   enzyme: pyruvate-ferredoxin oxidoreductase, gene not recorded
   enzyme: pyruvate:ferredoxin oxidoreductase [Thermotoga maritima], encoded by porA (TM_0017) + porB (TM_0018) + porC (TM_0015) + porD (TM_0016); cofactors: a [2Fe-2S] iron-sulfur cluster, a [4Fe-4S] iron-sulfur cluster, thiamine diphosphate; inhibited by nitrite
   enzyme: pyruvate:ferredoxin oxidoreductase [Trichomonas vaginalis], encoded by pfoA (Q27088); cofactors: a [4Fe-4S] iron-sulfur cluster, thiamine diphosphate; inhibited by acetyl-CoA (competitive)
   enzyme: pyruvate synthase [Clostridium acetobutylicum], encoded by pfoA (Q97GY6); cofactors: thiamine diphosphate; inhibited by coenzyme A
   enzyme: pyruvate-ferredoxin oxidoreductase, gene not recorded (protein pyruvate-ferredoxin oxidoreductase subunit); cofactors: thiamine, an iron-sulfur cluster
   enzyme: pyruvate:ferredoxin oxidoreductase [Hydrogenobacter thermophilus], encoded by porA (Q9LBF9) + porB (Q9LBF8) + porG (Q9LBF7) + porD (Q9LBG0)
   enzyme: pyruvate ferredoxin oxidoreductase, gene not recorded (protein pyruvate ferredoxin oxidoreductase α subunit + pyruvate ferredoxin oxidoreductase β subunit + pyruvate ferredoxin oxidoreductase δ subunit + pyruvate ferredoxin oxidoreductase γ subunit)
   enzyme: pyruvate:ferredoxin oxidoreductase, gene not recorded
   enzyme: pyruvate synthase [Pyrococcus furiosus], encoded by porG, porD, porB, porA
   enzyme: pyruvate synthase [Hydrogenobacter thermophilus], encoded by porE
   enzyme: pyruvate synthase [Methanococcus maripaludis], encoded by porD, porC, porB, porA
   enzyme: pyruvate synthase [Chlamydomonas reinhardtii], encoded by PFR1
9. 2 oxidized cytochrome c-553 + formate <=> 2 reduced cytochrome c-553 + CO2 + H+ (EC 1.17.2.3)
   enzyme: formate dehydrogenase (cytochrome-c-553), gene not recorded

Genes (46): fhs, ftfL, MTHFD1, THFS, SFS1, folD, MTHFD2, fchA, AF030516, mtdA, AT2G35370, GLDC, AMT, DLD, GCSH, lpd, gcvP, gcvT, AT2G35120, gcvH, grdC, grdD, grdB, grdA1, grdA, grdE, eutP, ackA, purT, ACK1, eutQ, ack, ACAS2, ACS1, ACS2, acsA, acs, ST2300, porA, porB, porC, porD, pfoA, porG, porE, PFR1

Pathway name: reductive glycine pathway of autotrophic CO2 fixation

Identifier: PWY-8303
Synonyms: carbon fixation VI; glycine synthase-reductase pathway
Pathway class: Autotrophic CO2 Fixation
Expected taxonomic range: Bacteria
